Ortholog: tRNA Trp
KEGG ortholog K14235
Symbol: tRNA-Trp

Pathways
Aminoacyl-tRNA biosynthesis (map00970)

Diseases
MELAS syndrome (H01347)
Leigh syndrome (H01354)

Functional classification
KEGG Orthology (KO) > Brite Hierarchies > RNA family > Non-coding RNAs
Non-coding RNAs > Transfer RNA

Genes in model organisms
Homo sapiens (human): TRW-CCA3-2, TRW-CCA3-3, TRW-CCA1-1, TRW-CCA4-1, TRW-CCA5-1, TRW-CCA2-1, TRW-CCA3-1, MT-TW
Mus musculus (house mouse): n-TWcca1, n-TWcca3, n-TWcca5, n-TWcca7, n-TWcca2, n-TWcca4, n-TWcca6, n-TWcca8, mt-Tw
Drosophila melanogaster (fruit fly): trnW
Caenorhabditis elegans (nematode): CELE_B0523.6, sup-5, C03B1.16, sup-7, sup-21, sup-28, sup-33, F49C5.13, F49C5.t1, rtw-5, Y37E11AL.16, sup-29, Y40C5A.16, rtw-6, Y4C6B.t2, sup-24, Y95B8A.13, Y95B8A.t1, KEF34_t03
Saccharomyces cerevisiae (budding yeast): YNCG0009C, YNCG0042C, YNCJ0019C, YNCK0010W, YNCM0022C, YNCP0001C
Arabidopsis thaliana (thale cress): AT1G11640, AT1G15450, AT1G20820, AT1G61880, AT1G80250, AT2G07748, AT3G03845, AT3G03852, AT4G17612, AT4G17765, AT4G39615, AT5G18005, AT5G18015, AT5G18085, trnW, trnW(CCA)
Escherichia coli K-12 MG1655: trpT
Bacillus subtilis subsp. subtilis 168: trnD-Trp
Rattus norvegicus (rat): Trnw
Danio rerio (zebrafish): trnaw-cca, trnas-acu, mt-tw
Schizosaccharomyces pombe (fission yeast): SPOM_SPBTRNATRP.03, SPOM_SPBTRNATRP.02, SPOM_SPATRNATRP.01
Oryza sativa japonica (Japanese rice): OrsajCt143, trnW
Mycobacterium tuberculosis H37Rv: trpT
Pseudomonas aeruginosa PAO1: PA4276.1
Synechocystis sp. PCC 6803: trnW-CCA

References
Fournier MJ and Ozeki H. Structure and organization of the transfer ribonucleic acid genes of Escherichia coli K-12. Microbiol Rev 49:379-97 (1985) PMID:2419743
Duff RM et al. A mutation in MT-TW causes a tRNA processing defect and reduced mitochondrial function in a family with Leigh syndrome. Mitochondrion 25:113-9 (2015) doi:10.1016/j.mito.2015.10.008
